Left side:
- a 1,2-diacyl-3-O-(beta-D-galactosyl)-sn-glycerol [1,2-diacyl-3-β-D-galactosyl-sn-glycerol]: CHEBI:17615; formula C11H16O10R2, charge 0; SMILES [1*]C(=O)OC[C@H](CO[C@@H]1O[C@H](CO)[C@H](O)[C@H](O)[C@H]1O)OC([2*])=O
- UDP-alpha-D-glucose [UDP-α-D-glucose(2−)]: CHEBI:58885; formula C15H22N2O17P2, charge -2; SMILES O=c1ccn([C@@H]2O[C@H](COP(=O)([O-])OP(=O)([O-])O[C@H]3O[C@H](CO)[C@@H](O)[C@H](O)[C@H]3O)[C@@H](O)[C@H]2O)c(=O)[nH]1
Right side:
- a 1,2-diacyl-3-O-[beta-D-glucopyranosyl-(1->6)-beta-D-galactopyranosyl]-sn-glycerol [3-[β-D-glucopyranosyl-(1→6)-β-D-galactopyranosyl]-1,2-diacyl-sn-glycerol]: CHEBI:137667; formula C17H26O15R2, charge 0; SMILES *C(=O)OC[C@H](CO[C@@H]1O[C@H](CO[C@@H]2O[C@H](CO)[C@@H](O)[C@H](O)[C@H]2O)[C@H](O)[C@H](O)[C@H]1O)OC(*)=O
- UDP [UDP(3−)]: CHEBI:58223; formula C9H11N2O12P2, charge -3; SMILES O=c1ccn([C@@H]2O[C@H](COP(=O)([O-])OP(=O)([O-])[O-])[C@@H](O)[C@H]2O)c(=O)[nH]1
- H(+) [hydron]: CHEBI:15378; formula H, charge 1; SMILES [H+]
Reaction SMILES (left to right): [1*]C(=O)OC[C@H](CO[C@@H]1O[C@H](CO)[C@H](O)[C@H](O)[C@H]1O)OC([2*])=O.O=C1C=CN([C@@H]2O[C@H](COP(=O)([O-])OP(=O)([O-])O[C@H]3O[C@H](CO)[C@@H](O)[C@H](O)[C@H]3O)[C@@H](O)[C@H]2O)C(=O)N1>>*C(=O)OC[C@H](CO[C@@H]1O[C@H](CO[C@]2([H])O[C@H](CO)[C@@H](O)[C@H](O)[C@H]2O)[C@H](O)[C@H](O)[C@H]1O)OC(*)=O.O=C1C=CN([C@@H]2O[C@H](COP(=O)([O-])OP(=O)([O-])[O-])[C@@H](O)[C@H]2O)C(=O)N1.[H+]
Status: approved, chemically balanced.

Enzymes curated in Swiss-Prot (1 proteins, 1 organisms):
- Mycoplasmoides pneumoniae (strain ATCC 29342 / M129 / Subtype 1) (Mycoplasma pneumoniae): MPN_483, Processive diacylglycerol beta-glycosyltransferase (P75302; experimental; PMID:17697098)

Literature: PMID:17697098

These participants make up RHEA:53752: a 1,2-diacyl-3-O-(beta-D-galactosyl)-sn-glycerol + UDP-alpha-D-glucose = a 1,2-diacyl-3-O-[beta-D-glucopyranosyl-(1->6)-beta-D-galactopyranosyl]-sn-glycerol + UDP + H(+)
